# Gitoformate (INN)
KEGG drug D07147

## Properties
- Formula: C46H64O19
- Exact mass: 920.4042
- Mol weight: 920.99

## Efficacy
- Cardiotonic

## Targets
- ATP1A

## Pathways of the targets
- Cardiac muscle contraction (hsa04260)
- Adrenergic signaling in cardiomyocytes (hsa04261)

## Interactions
- Drug interaction

## Class
- Cardiovascular agent
- DG01703  Cardiotonic
- DG01698  Cardiac glycoside
- DG01697  Digitalis cardiac glycoside

## Classification
- Anatomical Therapeutic Chemical (ATC) classification > C CARDIOVASCULAR SYSTEM > C01 CARDIAC THERAPY > C01A CARDIAC GLYCOSIDES > C01AA Digitalis glycosides > C01AA09 Gitoformate
- Drug groups > Cardiovascular agent > DG01703  Cardiotonic > DG01698  Cardiac glycoside > DG01697  Digitalis cardiac glycoside
- Target-based classification of drugs > Enzymes > Hydrolases (EC3) > ATPase > ATP1A

## Comment
- Digitalis glycoside
- ATC code: C01AA09

## Cross-references
- CAS: 7685-23-6
- PubChem: 51091486
- LigandBox: D07147
- NIKKAJI: J8.961C
